PSMC5: pathway-derived functional interactions
Reactome functional interaction network. Organism: Homo sapiens.

- PSMC5 acts on [catalysis] AMER1, ANAPC1, ANAPC10, ANAPC11, ANAPC15, ANAPC16, ANAPC2, ANAPC4, ANAPC5, ANAPC7, APC, APOBEC3G, AURKA, AURKB, AXIN1, AXIN2, BIRC2, BIRC3, BTRC, BUB1B, BUB3, CCDC22, CCND1, CCNE1, CCNE2, CD4, CD40, CD40LG, CDC16, CDC20, CDC23, CDC25A, CDC26, CDC27, CDC6, CDK1, CDK2, CDKN1A, CDKN1B, CFTR, CKS1B, COMMD1, COP1, CRY1, CRY2, CSNK1A1, CTNNB1, CUL1, CUL2, CUL3, CUL5, DVL1, DVL2, DVL3, EGLN1, EGLN3, ELOB, ELOC, EPAS1, FBXL7, FBXO5, FZR1, GLI1, GLI2, GLI3, GMNN, GSK3B, GTSE1, HECW1, HIF1A, HIF3A, HIVEP3, HNRNPD, ITCH, KLHL12, LIMD1, LTA, LTB, LTBR, MAD2L1, MAP3K14, MAPK6, NF1, NFE2L2, NFKB1, NFKB2, NFKBIA, NFKBIB, NFKBIE, NOTCH4, NUMB, OAZ1, OAZ2, OAZ3, ODC1, ORC1, PAK2, PER1, PER2, PLK1, PRICKLE1, PTEN, PTTG1, RB1, RBX1, REL, RELA, RELB, RNF146, ROBO3, RPS27A, RUNX2, RUNX3, SHH, SKP1, SKP2, SMURF2, SPOP, SPRED1, SUFU, TNF, TNFRSF11A, TNFRSF12A, TNFRSF13C, TNFRSF1B, TNFSF11, TNFSF12, TNFSF13B, TNFSF14, TNKS, TNKS2, TP53, TP73, TRAF2, TRAF3, UBA52, UBB, UBC, UBE2C, UBE2D1, UBE2E1, UBE2S, UBXN7, VHL, WWP1, ZSWIM8.
- PSMC5 is acted on by [expression control] CTCF, MYC, YY1.
- PSMC5 is functionally linked, without direction, to [same complex, shared input] ADRM1, NEDD8, NUB1, PAAF1, PSMA1, PSMA2, PSMA3, PSMA4, PSMA5, PSMA6, PSMA7, PSMA8, PSMB1, PSMB2, PSMB3, PSMB4, PSMB5, PSMB6, PSMB7, PSMC1, PSMC2, PSMC3, PSMC4, PSMC6, PSMD1, PSMD10, PSMD11, PSMD12, PSMD13, PSMD14, PSMD2, PSMD3, PSMD4, PSMD5, PSMD6, PSMD7, PSMD8, PSME4, RIPPLY2, SEM1, TBX6, UBD, UCHL5, USP14.
- PSMC5 is functionally linked, without direction, to [same complex] CCNA1, CCNA2, RUVBL1, USP37.
- PSMC5 is functionally linked, without direction, to [shared input] PSMD9.